Pathway: peptidoglycan biosynthesis
Organism: Salmonella enteritidis PT4 (strain P125109)

Class: Cell wall biogenesis

Member: Phospho-N-acetylmuramoyl-pentapeptide-transferase, gene mraY (SEN0126), UniProt B5R2M1, EC 2.7.8.13
  UDP-N-acetyl-alpha-D-muramoyl-L-alanyl-gamma-D-glutamyl-meso-2,6-diaminopimeloyl-D-alanyl-D-alanine + di-trans,octa-cis-undecaprenyl phosphate = di-trans,octa-cis-undecaprenyl diphospho-N-acetyl-alpha-D-muramoyl-L-alanyl-D-glutamyl-meso-2,6-diaminopimeloyl-D-alanyl-D-alanine + UMP [RHEA:28386]
  Cofactors: Mg(2+)
  Location: Cell inner membrane; Multi-pass membrane protein
  Function: Catalyzes the initial step of the lipid cycle reactions in the biosynthesis of the cell wall peptidoglycan: transfers peptidoglycan precursor phospho-MurNAc-pentapeptide from UDP-MurNAc-pentapeptide onto the lipid carrier undecaprenyl phosphate, yielding undecaprenyl-pyrophosphoryl-MurNAc-pentapeptide, known as lipid I.
  Evidence for the pathway: by sequence model
Member: Biosynthetic peptidoglycan transglycosylase, gene mtgA (SEN3159), UniProt B5R0J9, EC 2.4.99.28
  [GlcNAc-(1->4)-Mur2Ac(oyl-L-Ala-gamma-D-Glu-L-Lys-D-Ala-D-Ala)](n)-di-trans,octa-cis-undecaprenyl diphosphate + beta-D-GlcNAc-(1->4)-Mur2Ac(oyl-L-Ala-gamma-D-Glu-L-Lys-D-Ala-D-Ala)-di-trans,octa-cis-undecaprenyl diphosphate = [GlcNAc-(1->4)-Mur2Ac(oyl-L-Ala-gamma-D-Glu-L-Lys-D-Ala-D-Ala)](n+1)-di-trans,octa-cis-undecaprenyl diphosphate + di-trans,octa-cis-undecaprenyl diphosphate + H(+) [RHEA:23708]
  Location: Cell inner membrane; Single-pass membrane protein
  Function: Peptidoglycan polymerase that catalyzes glycan chain elongation from lipid-linked precursors.
  Evidence for the pathway: by sequence model
Member: UDP-N-acetylglucosamine 1-carboxyvinyltransferase, gene murA (SEN3140), UniProt B5R0I0, EC 2.5.1.7
  phosphoenolpyruvate + UDP-N-acetyl-alpha-D-glucosamine = UDP-N-acetyl-3-O-(1-carboxyvinyl)-alpha-D-glucosamine + phosphate [RHEA:18681]
  Location: Cytoplasm
  Function: Cell wall formation. Adds enolpyruvyl to UDP-N-acetylglucosamine.
  Evidence for the pathway: by sequence model
Member: UDP-N-acetylmuramate--L-alanine ligase, gene murC (SEN0130), UniProt B5R2M5, EC 6.3.2.8
  UDP-N-acetyl-alpha-D-muramate + L-alanine + ATP = UDP-N-acetyl-alpha-D-muramoyl-L-alanine + ADP + phosphate + H(+) [RHEA:23372]
  Location: Cytoplasm
  Evidence for the pathway: by sequence model
Member: UDP-N-acetylglucosamine--N-acetylmuramyl-(pentapeptide) pyrophosphoryl-undecaprenol N-acetylglucosamine transferase, gene murG (SEN0129), UniProt B5R2M4, EC 2.4.1.227
  di-trans,octa-cis-undecaprenyl diphospho-N-acetyl-alpha-D-muramoyl-L-alanyl-D-glutamyl-meso-2,6-diaminopimeloyl-D-alanyl-D-alanine + UDP-N-acetyl-alpha-D-glucosamine = di-trans,octa-cis-undecaprenyl diphospho-[N-acetyl-alpha-D-glucosaminyl-(1->4)]-N-acetyl-alpha-D-muramoyl-L-alanyl-D-glutamyl-meso-2,6-diaminopimeloyl-D-alanyl-D-alanine + UDP + H(+) [RHEA:31227]
  Location: Cell inner membrane; Peripheral membrane protein; Cytoplasmic side
  Function: Cell wall formation. Catalyzes the transfer of a GlcNAc subunit on undecaprenyl-pyrophosphoryl-MurNAc-pentapeptide (lipid intermediate I) to form undecaprenyl-pyrophosphoryl-MurNAc-(pentapeptide)GlcNAc (lipid intermediate II).
  Evidence for the pathway: by sequence model
Member: Glutamate racemase, gene murI (SEN3925), UniProt B5QXR2, EC 5.1.1.3
  L-glutamate = D-glutamate [RHEA:12813]
  Evidence for the pathway: by sequence model
